Biosynthesis of carnolysin A1, carnolysin A2 in Carnobacterium maltaromaticum

Organism: Carnobacterium maltaromaticum (NCBI taxon 2751)
Biosynthetic class: ribosomal, RiPP (RiPP type Lanthipeptide)
Locus: KF573751.1
Annotation: completeness unknown, quality questionable.

Compounds
carnolysin A1: bioactivity: antibacterial
carnolysin A2: bioactivity: antibacterial

Genes, in cluster order
crnM (AHF21237.1; 1003 aa, + strand): CrnM. predicted role: biosynthetic; domains DUF4135, LANC_like
crnA1 (AHF21238.1; 73 aa, + strand): CrnA1
crnJ (AHF21239.1; 240 aa, + strand): CrnJ
crnT (AHF21240.1; 696 aa, + strand): CrnT. predicted role: transport; domains Peptidase_C39
crnP (AHF21241.1; 454 aa, + strand): CrnP. predicted role: biosynthetic, additional; domains Peptidase_S8
crnA2 (AHF21242.1; 59 aa, + strand): CrnA2
crnY (AHF21243.1; 122 aa, + strand): CrnY

References: PMID 24412962